Organism: Homo sapiens
Source: DisGeNet, disease

Members (2):
FGFR1, KRAS

Category: Encephalocraniocutaneous lipomatosis